L-ascorbate oxidase
EC 1.10.3.3
Class: Oxidoreductases > Acting on diphenols and related substances as donors > With oxygen as acceptor
Systematic name: L-ascorbate:oxygen oxidoreductase
Also called: ascorbase; ascorbic acid oxidase; ascorbate oxidase; ascorbic oxidase; ascorbate dehydrogenase; L-ascorbic acid oxidase; AAO; L-ascorbate:O2 oxidoreductase; AA oxidase

[Reaction]
- 4 L-ascorbate + O2 = 4 monodehydroascorbate + 2 H2O

[Reactions in KEGG]
- Oxygen + 2 Ascorbate <=> 2 Dehydroascorbate + 2 H2O (R00068)

[Substrates]
- L-ascorbate; O2

[Products]
- monodehydroascorbate; H2O

[Pathways]
- Ascorbate and aldarate metabolism (map00053)
- Metabolic pathways (map01100)

[Comment]
- A multicopper protein.

[Orthologs]
- L-ascorbate oxidase (K00423): Arabidopsis sks14, sks12, sks11, sks13, AT5G21100, AT5G21105

[History]
- EC 1.10.3.3 created 1961, modified 2011

[References]
- YAMAZAKI I and PIETTE LH. Mechanism of free radical formation and disappearance during the ascorbic acid oxidase and peroxidase reactions. Biochim Biophys Acta 50:62-9 (1961) PMID:13787201
- Stark GR and Dawson CR. Ascorbic acid oxidase. In: Boyer PD, Lardy H, Myrback K (eds). The Enzymes. 2nd ed. Vol. 8. New York: Academic Press; 1963. p. 297-311.
- Messerschmidt A et al. Refined crystal structure of ascorbate oxidase at 1.9 A resolution. J Mol Biol 224:179-205 (1992) PMID:1548698
